Reaction: NADH + (8Z,11Z,14Z)-eicosatrienoate = abieta-7,13-dien-18-al + NAD(+) + H2O
Not balanced or not checked.

The same reaction in each source database:
- ModelSEED: H2O + NAD + 2 H+ + Abietal = NADH + 8,11,14-Icosatrienoate

Names: aldehyde dehydrogenase [NAD(P)+]; ALDEHYDE-DEHYDROGENASE-NADORNOP+-RXN.c.metaexp.CPD-8120_CPD-8693_NAD_NADH; ALDH; aldehyde:NAD(P)+ oxidoreductase; aldehyde dehydrogenase [NAD(P)(+)]
EC numbers: 1.2.1.5 (aldehyde dehydrogenase [NAD(P)(+)])
Source identifiers: ModelSEED rxn36565
MetaNetX MNXR181876
